# Methionyl aminopeptidase 2
Class: enzyme
Family: M24: Methionyl aminopeptidase
Genes: human METAP2; mouse Metap2; rat Metap2

Ligands:
- Approved drug: nitroxoline (inhibitor, inhibition; pIC50 7.3; human; PMID 30939017)
- BAY-277 (inhibitor, inhibition; pIC50 8.2; human; Degrader; DC50 9nM, Dmax 88% in HT1080 cells)
- M8891 (inhibitor, inhibition; pIC50 7.3; human; PMID 31725285)
- XMT-1191 (inhibitor, inhibition; pIC50 8.0; human)
- beloranib (inhibitor, inhibition, selective; human; PMID 17446235)